GbsR (YuaC) regulon
Bacillus licheniformis DSM 13, RegPrecise 3

Biological process: Glycine betaine synthesis
Effector: Choline
Regulator family: MarR
Regulator locus tag: BLi03271
Regulog: GbsR (YuaC) - Bacillales
Regulator type: Transcription factor
Regulation mode: repressor
Size: 2 genes in 1 operons
Method: comparative genomics reconstruction; positions are relative to the first gene's start codon

Regulated operons:
Operon gbsA-gbsB
  Site: ATTAAATTTTTATTTAAC at -47 (score 6.2)
  gbsA (BLi03270): Betaine aldehyde dehydrogenase (EC 1.2.1.8)
  gbsB (BLi03269): Choline dehydrogenase
